EC 5.3.1.B4: D-sedoheptulose 7-phosphate diisomerase (BRENDA)

Tang, W.; Guo, Z.; Cao, Z.; Wang, M.; Li, P.; Meng, X.; Zhao, X.; Xie, Z.; Wang, W.; Zhou, A.; Lou, C.; Chen, Y. D-Sedoheptulose-7-phosphate is a common precursor for the heptoses of septacidin and hygromycin B (2018), Proc. Natl. Acad. Sci. USA, 115, 2818-2823 .
Organisms: Streptomyces fimbriatus, Streptomyces fimbriatus CGMCC 4.1598
Substrates and products: D-sedoheptulose 7-phosphate -> D-glycero-D-altro-heptose 7-phosphate [Streptomyces fimbriatus, Streptomyces fimbriatus CGMCC 4.1598]
Function: physiological function (HygP is involved in biosynthesis of hygromycin B. The D-heptopyranose moiety of hygromycin B may be derived from D-sedoheptulose 7-phosphate) [Streptomyces fimbriatus]